Target: CACNB1
Organism: Homo sapiens
Identifier: Q02641
Protein name: Voltage-dependent L-type calcium channel subunit beta-1

Regulation collected from pathway and interaction resources:
Signalling regulators without a cited paper, each activates CACNB1: CNR1 [Wang]
Signalling regulators without a cited paper, each acts on CACNB1: MAPK1, MAPK3 [iPTMnet]
Signalling regulators without a cited paper, each inhibits CACNB1: STX1A [Wang]
Binding partners, no direction known: ATN1 [HPRD, SPIKE; PMID 16713569]; CACNA1A [HPRD, Wang; PMID 1370480]; CACNA1B [HINT, Wang; PMID 34731621]; CACNA1C [HINT, Wang; PMID 18535142, 37207277]; CACNA1E [HINT, Wang; PMID 36720859]; GEM [HINT, SPIKE; PMID 17052716, 35122502]

Intercellular roles and location: intracellular, ion channel, plasma membrane, transporter